Adra1b (MGI:MGI:104774)
Organism: Mus musculus
Type: Gene Ontology causal activity model

Annotated activities:
- Adra1b has alpha1-adrenergic receptor activity; occurs in cerebral cortex [mutant phenotype: PMID 9326654]
- Adra1b has alpha1-adrenergic receptor activity; occurs in heart [mutant phenotype: PMID 12782680, PMID 9326654]
- Adra1b has alpha1-adrenergic receptor activity; occurs in thalamus [direct assay: PMID 11923452]
- Adra1b has alpha1-adrenergic receptor activity; occurs in cortical layer III [direct assay: PMID 11923452]
- Adra1b has alpha1-adrenergic receptor activity; occurs in liver [direct assay, mutant phenotype: PMID 7911220, PMID 9326654]
- Adra1b acts causally upstream of or within organ growth (occurs in heart) [genetic interaction: PMID 12782680]
- Adra1b acts causally upstream of or within glucose homeostasis [mutant phenotype: PMID 14581480]
- Adra1b acts causally upstream of or within positive regulation of the force of heart contraction by epinephrine-norepinephrine [genetic interaction: PMID 12595294]
- Adra1b acts causally upstream of or within vasoconstriction of artery involved in baroreceptor response to lowering of systemic arterial blood pressure [mutant phenotype: PMID 9326654]
- Adra1b acts causally upstream of or within cell growth involved in cardiac muscle cell development (occurs in heart; occurs in cardiac muscle cell) [genetic interaction: PMID 12782680]
- Adra1b acts causally upstream of or within adult heart development (results in development of heart) [genetic interaction: PMID 12782680]
- Adra1b acts causally upstream of or within negative regulation of glycogen catabolic process [mutant phenotype: PMID 14581480]
- Adra1b acts causally upstream of or within blood vessel remodeling [mutant phenotype: PMID 15231500]
- Adra1b acts causally upstream of or within visual learning [mutant phenotype: PMID 11222061]
- Adra1b acts causally upstream of or within positive regulation of glycogen catabolic process [mutant phenotype: PMID 14581480]
- Adra1b acts causally upstream of or within locomotory behavior [mutant phenotype: PMID 11222061]
- Adra1b acts causally upstream of or within response to amphetamine [mutant phenotype: PMID 12871582]
- Adra1b acts causally upstream of or within negative regulation of Rho protein signal transduction [sequence orthology: PMID 18332105]
- Adra1b acts causally upstream of or within behavioral response to cocaine [mutant phenotype: PMID 11923452]
- Adra1b acts causally upstream of or within response to morphine [mutant phenotype: PMID 11923452]
- Adra1b acts causally upstream of or within positive regulation of heart rate by epinephrine-norepinephrine [genetic interaction: PMID 12782680]
Other statements:
- Adra1b (located in membrane (part of liver)) [direct assay: PMID 11923452]